Organism: Homo sapiens

Regulation collected from pathway and interaction resources:
- MAJIN+TERB1+TERB2 complex activates [this complex] [SIGNOR; PMID 33015044]

Intercellular roles and location: intracellular

Target: ACD+POT1+TERF1+TERF2+TERF2IP+TINF2
Identifier: complex of P54274_Q15554_Q96AP0_Q9BSI4_Q9NUX5_Q9NYB0